Pathway figure: Pulmonary Inflammatory Response in Lethal COVID-19 Reveals Potential Therapeutic Targets and Drugs in Phases III/IV Clinical Trials
Paper: Pulmonary Inflammatory Response in Lethal COVID-19 Reveals Potential Therapeutic Targets and Drugs in Phases III/IV Clinical Trials. Andrés López-Cortés, et al. Front Pharmacol. 2022;13:833174. PMC9002106, F3
Text mining of the figure suggests these Homo sapiens genes: COIL, CD4, TNF, NLRP3

Caption: Functional enrichment analysis. UMAPs show the most significant genes per lung cell type involved in biological processes and signaling pathways. The most significant (Benjamini-Hochberg FDR q-value < 0.001) biological term was inflammatory response, followed by cytokine production, innate immune response, macrophage activation, Toll-like receptor signaling pathway, interferon production, JAK-STAT signaling pathway, NF-κB signaling pathway, thymic stromal lymphopoietin, TNF signaling pathway, blood coagulation, oncostatin M signaling pathway, AGE-RAGE signaling pathway, IL-1 and megakaryocytes in obesity, and NLRP3 inflammasome complex. UMAP: uniform manifold approximation and projection for dimension reduction.
